3-Iodo-L-tyrosine (cpd01654) in ModelSEED biochemistry

formula C9H10INO3, charge 0, mass 307.0; SMILES [NH3+][C@@H](Cc1ccc(O)c(I)c1)C(=O)[O-]; InChIKey UQTZMGFTRHFAAM-ZETCQYMHSA-N

Synonyms: (2S)-2-azaniumyl-3-(4-hydroxy-3- iodophenyl)propanoate; iodotyrosine; monoiodo-L-tyrosine; monoiodo-tyrosine

KEGG C02515; MetaCyc CPD-12288; ChEBI 59898; BiGG 3ityr__L

Formed in:
- H+ + L-Diiodotyrosine + HI <=> I2 + 3-Iodo-L-tyrosine (rxn06542, EC 1.11.1.8)
- NADP + L-Tyrosine + I- <=> NADPH + 3-Iodo-L-tyrosine (rxn16362, EC 1.22.1.1)
- H+ + I- + L-Diiodotyrosine <=> I2 + 3-Iodo-L-tyrosine (rxn39438)
Consumed in:
- H2O2 + L-Diiodotyrosine + 3-Iodo-L-tyrosine => 2 H2O + Dehydroalanine + T3 (rxn02779, EC 1.11.1.8)
- H+ + 3-Iodo-L-tyrosine + HI <=> L-Tyrosine + I2 (rxn06409, EC 1.11.1.8)
- NADP + I- + 3-Iodo-L-tyrosine <=> NADPH + L-Diiodotyrosine (rxn16363, EC 1.22.1.1)
- H+ + I- + 3-Iodo-L-tyrosine <=> L-Tyrosine + I2 (rxn39404)